RHEA:47104: 5,10-methylenetetrahydromethanopterin + glycine + H2O = 5,6,7,8-tetrahydromethanopterin + L-serine

Left side:
- 5,10-methylenetetrahydromethanopterin [5,10-methylenetetrahydromethanopterin(3−)]: CHEBI:57818; formula C31H42N6O16P, charge -3; SMILES C[C@@H]1Nc2nc(N)[nH]c(=O)c2N2CN(c3ccc(C[C@H](O)[C@H](O)[C@H](O)CO[C@H]4O[C@H](COP(=O)([O-])O[C@@H](CCC(=O)[O-])C(=O)[O-])[C@@H](O)[C@H]4O)cc3)[C@H](C)[C@@H]12
- glycine [glycine zwitterion]: CHEBI:57305; formula C2H5NO2, charge 0; SMILES [NH3+]CC(=O)[O-]
- H2O [water]: CHEBI:15377; formula H2O, charge 0; SMILES O
Right side:
- 5,6,7,8-tetrahydromethanopterin [5,6,7,8-tetrahydromethanopterin(3−)]: CHEBI:58103; formula C30H42N6O16P, charge -3; SMILES C[C@@H]1Nc2nc(N)[nH]c(=O)c2N[C@H]1[C@@H](C)Nc1ccc(C[C@H](O)[C@H](O)[C@H](O)CO[C@H]2O[C@H](COP(=O)([O-])O[C@@H](CCC(=O)[O-])C(=O)[O-])[C@@H](O)[C@H]2O)cc1
- L-serine [L-serine zwitterion]: CHEBI:33384; formula C3H7NO3, charge 0; SMILES [NH3+][C@@H](CO)C(=O)[O-]
Reaction SMILES (left to right): [H][C@]12[C@H](C)NC3=C(C(=O)NC(N)=N3)N1CN(C1=CC=C(C[C@H](O)[C@H](O)[C@H](O)CO[C@H]3O[C@H](COP(=O)([O-])O[C@@H](CCC(=O)[O-])C(=O)[O-])[C@@H](O)[C@H]3O)C=C1)[C@@H]2C.[NH3+]CC(=O)[O-].[H]O[H]>>[H][C@@]1([C@@H](C)NC2=CC=C(C[C@H](O)[C@H](O)[C@H](O)CO[C@H]3O[C@H](COP(=O)([O-])O[C@@H](CCC(=O)[O-])C(=O)[O-])[C@@H](O)[C@H]3O)C=C2)NC2=C(N=C(N)NC2=O)N[C@H]1C.[NH3+][C@@H](CO)C(=O)[O-]
Status: approved, chemically balanced.

Enzymes curated in Swiss-Prot (8 proteins, 8 organisms):
- Methanocaldococcus jannaschii (strain ATCC 43067 / DSM 2661 / JAL-1 / JCM 10045 / NBRC 100440) (Methanococcus jannaschii): glyA, Serine hydroxymethyltransferase (Q58992; experimental; PMID:12902326)
- Methanothermobacter thermautotrophicus (strain ATCC 29096 / DSM 1053 / JCM 10044 / NBRC 100330 / Delta H) (Methanobacterium thermoautotrophicum): glyA, Serine hydroxymethyltransferase (O27433; experimental)
- Archaeoglobus fulgidus (strain ATCC 49558 / DSM 4304 / JCM 9628 / NBRC 100126 / VC-16): glyA, Serine hydroxymethyltransferase (O29406; by sequence model)
- Methanobrevibacter smithii (strain ATCC 35061 / DSM 861 / OCM 144 / PS): glyA, Serine hydroxymethyltransferase (A5UMW4; by sequence model)
- Methanococcus aeolicus (strain ATCC BAA-1280 / DSM 17508 / OCM 812 / Nankai-3): glyA, Serine hydroxymethyltransferase (A6UVV2; by sequence model)
- Methanopyrus kandleri (strain AV19 / DSM 6324 / JCM 9639 / NBRC 100938): glyA, Serine hydroxymethyltransferase (Q8TZ19; by sequence model)
- Methanosphaera stadtmanae (strain ATCC 43021 / DSM 3091 / JCM 11832 / MCB-3): glyA, Serine hydroxymethyltransferase (Q2NEA8; by sequence model)
- Methanothermobacter marburgensis (strain ATCC BAA-927 / DSM 2133 / JCM 14651 / NBRC 100331 / OCM 82 / Marburg) (Methanobacterium thermoautotrophicum): glyA, Serine hydroxymethyltransferase (P50436; by sequence model)

Literature: PMID:12902326
